Organism: Pseudomonas putida (strain ATCC 47054 / DSM 6125 / CFBP 8728 / NCIMB 11950 / KT2440)

Member: Phosphate acyltransferase, gene plsX (PP_1912), UniProt Q88LL8, EC 2.3.1.274
  a fatty acyl-[ACP] + phosphate = an acyl phosphate + holo-[ACP] [RHEA:42292]
  Location: Cytoplasm
  Evidence for the pathway: by sequence model
Member: Glycerol-3-phosphate acyltransferase, gene plsY (PP_0391), UniProt Q88QU5, EC 2.3.1.275
  an acyl phosphate + sn-glycerol 3-phosphate = a 1-acyl-sn-glycero-3-phosphate + phosphate [RHEA:34075]
  Location: Cell inner membrane; Multi-pass membrane protein
  Evidence for the pathway: by sequence model

Pathway: phospholipid metabolism (lipid metabolism) in Pseudomonas putida (strain ATCC 47054 / DSM 6125 / CFBP 8728 / NCIMB 11950 / KT2440).
